# (Glc)10
KEGG glycan G05400

## Properties
- Mass: 1639.4
- Composition: (Glc)10

## Cross-references
- CCSD:
- GlyTouCan: G87947UZ
- JCGGDB: JCGG-STR011639
